(2R,6R,2'R,6'R)-decaprenoxanthin (cpd32683) in ModelSEED biochemistry

formula C50H72O2, charge 0, mass 705.118; SMILES CC1=CCC(C/C=C(\C)CO)C(C)(C)C1/C=C/C(C)=C/C=C/C(C)=C/C=C/C=C(C)/C=C/C=C(C)/C=C/C1C(C)=CCC(C/C=C(\C)CO)C1(C)C; InChIKey FMUTWECJHLYSSS-DXAMSVBWSA-N

Synonyms: decaprenoxanthin

MetaCyc CPD-19254

Formed in:
- flavuxanthin => (2R,6R,2'R,6'R)-decaprenoxanthin (rxn44742, EC 5.5.1.M9)
Consumed in:
- UDP-glucose + (2R,6R,2'R,6'R)-decaprenoxanthin <=> UDP + H+ + decaprenoxanthin beta-D-glucoside (rxn42588)